menaquinol-12 biosynthesis (MetaCyc pathway; reactions matched in BKMS-react)

1. all-trans-dodecaprenyl diphosphate + 1,4-dihydroxy-2-naphthoate + H+ = demethylmenaquinol-12 + diphosphate + CO2
   enzyme: 1,4-dihydroxy-2-naphthoate polyprenyltransferase (EC 2.5.1.74) [Escherichia coli K-12 menA; Bacillus subtilis subsp. subtilis str. 168 menA]
   note: natural substrates
   ids: MetaCyc RXN-9360
2. S-adenosyl-L-methionine + demethylmenaquinol-12 = menaquinol-12 + S-adenosyl-L-homocysteine + H+
   enzyme: demethylmenaquinone methyltransferase (EC 2.1.1.163) [Escherichia coli K-12 ubiE; Bacillus subtilis subsp. subtilis str. 168 menG]
   note: natural substrates
   ids: MetaCyc RXN-9363
Gene names in square brackets are Swiss-Prot proteins with that EC number.